Thioredoxin Disulfide  (Thioredoxin, TXN, UniProt P10599)

Organism: Homo sapiens
Cofactors: Disulfide 

Reactions it takes part in
dGDP + Thioredoxin Disulfide  + Water <=> Guanosine diphosphate + Thioredoxin; catalysed by Ribonucleoside-diphosphate reductase 1
dADP + Thioredoxin Disulfide  + Water <=> Adenosine diphosphate + Thioredoxin; catalysed by Ribonucleoside-diphosphate reductase 1